Causal activity model. Organism: Danio rerio.

1. activity of mcf2lb [PMID 38165177]
   is causally upstream of or within neuromast primordium migration [PMID 38165177]

Gene products: mcf2lb

Model: Neuromast migration enabled by mcf2lb Drer